# oxysterol-binding protein-related protein 1/2
KEGG ortholog K20174
Symbol: OSBPL1_2, ORP1_2

## Pathways
Lysosome (map04142)
Phagosome (map04145)

## Diseases
Deafness, autosomal dominant (H00604)
Dyschromatosis, ichthyosis, deafness, and atopic disease (H03109)

## Functional classification
KEGG Orthology (KO) > Brite Hierarchies > Protein families: genetic information processing > Membrane trafficking
Membrane trafficking > Endosome - Lysosome transport > Rab GTPases and associated proteins > Rab associated proteins
Membrane trafficking > Endoplasmic reticulum (ER) - Golgi transport > Others > Oxysterol-binding proteins

## Genes in model organisms
Homo sapiens (human): OSBPL1A, OSBPL2
Mus musculus (house mouse): Osbpl2, Osbpl1a
Drosophila melanogaster (fruit fly): CG3860
Rattus norvegicus (rat): Osbpl1a, Osbpl2
Danio rerio (zebrafish): LOC100331149, osbpl2b, osbpl2a, osbpl1a

## References
Johansson M et al. The oxysterol-binding protein homologue ORP1L interacts with Rab7 and alters functional properties of late endocytic compartments. Mol Biol Cell 16:5480-92 (2005) doi:10.1091/mbc.E05-03-0189
Xu Y et al. Novel members of the human oxysterol-binding protein family bind phospholipids and regulate vesicle transport. J Biol Chem 276:18407-14 (2001) doi:10.1074/jbc.M101204200
